chan-yu-bao-yuan-tang
Homo sapiens, Comparative Toxicogenomics Database, MeSH C569176

Chan-yu-bao-yuan-tang results in increased activity of protein:
- CASP3, CASP9 (PMID 21446835)

Chan-yu-bao-yuan-tang results in increased expression of protein:
- BAX (PMID 21446835)

Chan-yu-bao-yuan-tang results in decreased expression of protein:
- BCL2 (PMID 21446835)

Interactions in context:
- chan-yu-bao-yuan-tang promotes the reaction [Fluorouracil results in increased cleavage of and results in increased expression of CASP3 protein] (PMID 21461573)
- chan-yu-bao-yuan-tang results in increased cleavage of and results in increased expression of CASP3 protein (PMID 21461573)
- Fluorouracil promotes the reaction [chan-yu-bao-yuan-tang results in increased cleavage of and results in increased expression of CASP3 protein] (PMID 21461573)

Effects on cell and tissue processes:
- chan-yu-bao-yuan-tang results in increased activation of cysteine-type endopeptidase activity involved in apoptotic process by cytochrome c, in Lung, Cell Line, Tumor, Mitochondria (PMID 21446835)
- chan-yu-bao-yuan-tang promotes the reaction [Fluorouracil results in increased apoptotic process], in Lung, A549 Cells (PMID 21461573)
- chan-yu-bao-yuan-tang promotes the reaction [Fluorouracil results in increased apoptotic process], in HeLa Cells (PMID 21461573)
- chan-yu-bao-yuan-tang results in increased apoptotic process, in HeLa Cells (PMID 21461573)
- chan-yu-bao-yuan-tang results in increased apoptotic process, in Lung, A549 Cells (PMID 21461573)
- Fluorouracil promotes the reaction [chan-yu-bao-yuan-tang results in increased apoptotic process], in Lung, A549 Cells (PMID 21461573)
- Fluorouracil promotes the reaction [chan-yu-bao-yuan-tang results in increased apoptotic process], in HeLa Cells (PMID 21461573)
- chan-yu-bao-yuan-tang promotes the reaction [Fluorouracil results in decreased cell population proliferation], in HeLa Cells (PMID 21461573)
- chan-yu-bao-yuan-tang promotes the reaction [Fluorouracil results in decreased cell population proliferation], in Lung, A549 Cells (PMID 21461573)
- chan-yu-bao-yuan-tang results in decreased cell population proliferation, in Lung, A549 Cells (PMID 21461573)
- chan-yu-bao-yuan-tang results in decreased cell population proliferation, in HeLa Cells (PMID 21461573)
- Fluorouracil promotes the reaction [chan-yu-bao-yuan-tang results in decreased cell population proliferation], in HeLa Cells (PMID 21461573)
- Fluorouracil promotes the reaction [chan-yu-bao-yuan-tang results in decreased cell population proliferation], in Lung, A549 Cells (PMID 21461573)
- benzyloxycarbonylvalyl-alanyl-aspartyl fluoromethyl ketone inhibits the reaction [chan-yu-bao-yuan-tang results in increased positive regulation of apoptotic process], in Lung, Cell Line, Tumor (PMID 21446835)
- chan-yu-bao-yuan-tang results in increased positive regulation of apoptotic process, in Lung, Cell Line, Tumor (PMID 21446835)
